Reaction: 2-Acyl-sn-glycero-3-phosphocholine (MNXM1108088) + Carboxylate (MNXM739615) = phosphatidylcholine(1+) (MNXM726687) + H2O (WATER)
Not balanced or not checked.
Compounds:
- 2-Acyl-sn-glycero-3-phosphocholine (MNXM1108088; keggC:C04233), C9H20NO7P*, charge 1, SMILES [*]C(=O)O[C@H](CO)COP(=O)(O)OCC[N+](C)(C)C
- Carboxylate (MNXM739615; keggC:C00060), CO2*, charge -1, SMILES [*]C(=O)[O-]
- phosphatidylcholine(1+) (MNXM726687; chebi:49183), C10H19NO8P*2, charge 1, SMILES [*]C(=O)OCC(COP(=O)(O)OCC[N+](C)(C)C)OC([*])=O
- H2O (WATER; mnx:WATER), H2O, charge 0, SMILES [H]O[H]

The same reaction in each source database:
- KEGG: Phosphatidylcholine + H2O <=> 2-Acyl-sn-glycero-3-phosphocholine + Carboxylate

Names: phosphatidylcholine 1-acylhydrolase; phospholipase A1
EC numbers: 3.1.1.32 (phospholipase A1)
Source identifiers: KEGG R01314
MetaNetX MNXR147225
